TMEM164 (transmembrane protein 164)
Signalling relations curated in SPIKE. Organism: Homo sapiens.

- Upstream: MYC inhibits (-) TMEM164 by transcription regulation. MYC putative target genes [Zeller 2006, PMID 17093053]
- Upstream: ATR regulates (effect not stated) TMEM164 by phosphorylation. Stokes et al (Comb Lab) [Stokes 2007, PMID 18077418]